Organism: Homo sapiens

Regulation collected from pathway and interaction resources:
- Signalling regulators without a cited paper, each acts on [this gene product]: TRIM24 [PhosphoPoint]
- hsa-miR-204-5p targets the mRNA of [this gene product] [miRTarBase; PMID 24924414]
- Binding partners, no direction known: EEF1A1 [HPRD, SPIKE; PMID 16169070]; RXRA [HPRD, SPIKE; PMID 16169070]

Intercellular roles and location: intracellular, receptor, transmembrane

Target: TMPRSS3
Identifier: P57727
Protein name: Transmembrane protease serine 3